Organism: Homo sapiens
Source: DisGeNet, disease

Members (2):
- IFNA13, IL2

Category: Malignant Vaginal Neoplasm